Lysine biosynthesis in Escherichia coli
Subsystem of Kim2021 - Development of a Genome-Scale Metabolic Model and Phenome Analysis of the Probiotic Escherichia coli Strain Nissle 1917 (BioModels BIOMD0000001062), a genome-scale metabolic model of Escherichia coli. It holds 9 reactions and 14 genes.
The model assigns no subsystems; reactions are grouped by the KEGG pathway of their KEGG reaction, so a group may be only a fragment of its pathway.

- N-Succinyl-LL-2,6-diaminoheptanedioate + H2O → LL-2,6-Diaminoheptanedioate + Succinate in the cytosol. Succinyl-diaminopimelate desuccinylase (EC 3.5.1.18), encoded by dapE.
- LL-2,6-Diaminoheptanedioate ⇌ Meso-2,6-Diaminoheptanedioate in the cytosol. Diaminopimelate epimerase (EC 5.1.1.7), encoded by dapF.
- Meso-2,6-Diaminoheptanedioate + H+ → CO2 + L-Lysine in the cytosol. Diaminopimelate decarboxylase (EC 4.1.1.20), encoded by lysA.
- L-Aspartate + ATP ⇌ 4-Phospho-L-aspartate + ADP in the cytosol. Aspartate kinase (EC 2.7.2.4), encoded by thrA or metL or lysC.
- L-Aspartate 4-semialdehyde + Nicotinamide adenine dinucleotide phosphate + Phosphate ⇌ 4-Phospho-L-aspartate + H+ + Nicotinamide adenine dinucleotide phosphate - reduced in the cytosol. Aspartate-semialdehyde dehydrogenase (EC 1.2.1.11), encoded by asd.
- L-Homoserine + Nicotinamide adenine dinucleotide phosphate ⇌ L-Aspartate 4-semialdehyde + H+ + Nicotinamide adenine dinucleotide phosphate - reduced in the cytosol. Homoserine dehydrogenase (NADPH) (EC 1.1.1.3), encoded by metL or thrA.
- H2O + Succinyl-CoA + 2,3,4,5-Tetrahydrodipicolinate → Coenzyme A + N-Succinyl-2-L-amino-6-oxoheptanedioate in the cytosol. Tetrahydrodipicolinate succinylase (EC 2.3.1.117), encoded by dapD.
- 2-Oxoglutarate + N-Succinyl-LL-2,6-diaminoheptanedioate ⇌ N-Succinyl-2-L-amino-6-oxoheptanedioate + L-Glutamate in the cytosol. Succinyldiaminopimelate transaminase (EC 2.6.1.17), encoded by argD or astC or gabT or serC.
- 2 Oxoadipate + L-Glutamate ⇌ L 2 Aminoadipate + 2-Oxoglutarate in the cytosol. 2 aminoadipate transaminase (EC 2.6.1.39), encoded by ECOLIN_RS08295 or ECOLIN_RS24935.

Genes: dapE, dapF, argD, astC, gabT, serC, thrA, metL, lysC, asd, lysA, dapD, ECOLIN_RS08295, ECOLIN_RS24935